Caption: The structure and signaling pathway of P2YRs in bone. P2Y1-like and P2Y12-like receptors are expressed in most types of bone cells (expression status of P2YRs in bone lining cells is current unknown) and are activated by extracellular nucleotides present in the microenvironment. The topological characteristics of P2YRs are: an extracellular N-terminus and an intracellular C-terminus; seven transmembrane domains forming the ligand docking pocket; the C-terminus has the protein kinases binding motif and influence the degree of P2Y subtypes coupling with Gq/G11, Gαs and Gi/Go proteins via intracellular loop structural diversity. Binding of different G proteins leads to downstream signaling cascades including calcium signaling transduction and regulation of AC/cAMP pathway (Figure was created with Biorender).
Paper: P2Y Receptors in Bone - Anabolic, Catabolic, or Both?. Yuhan Zhou, et al. Front Endocrinol (Lausanne). 2021;12:818499. PMC8777008, F1
Pathway figure: P2Y Receptors in Bone - Anabolic, Catabolic, or Both?
